Calcium-mediated induction of myocardin expression in VSMCs
A Novel RhoA/ROCK-CPI-17-MEF2C Signaling Pathway Regulates Vascular Smooth Muscle Cell Gene Expression. Christina Pagiatakis, et al. J Biol Chem. 2012 Mar 9;287(11):8361-8370. PMC3318694, FIGURE 6

Model of calcium-mediated induction of myocardin expression in VSMCs. This is based on the work presented in this report and previously published observations. MEF2-dependent myocardin expression is regulated by p38 MAPK and RhoA-induced derepression of PP1α by CPI-17. Myocardin activates SRF-dependent VSMC gene expression directly and by dimerizing with myocardin-related transcription factors (MRTFs) that translocate to the nucleus when G- actin polymerizes to form F-actin.
